Enzyme: RPS6KA1 (ribosomal protein S6 kinase A1)
Organism: Homo sapiens
Source: iPTMnet

Substrates (phosphorylation sites) (50):
- WWC1 (WW and C2 domain containing 1): S947 (SIGNOR); T929 (SIGNOR); PMID 24269383
- CIC (capicua transcriptional repressor): S173 (SIGNOR); PMID 21087211
- PPP1R3A (protein phosphatase 1 regulatory subunit 3A): S46 (HPRD); PMID 10648825
- NR4A2 (nuclear receptor subfamily 4 group A member 2): S347 (HPRD); PMID 16223362
- CREB1 (cAMP responsive element binding protein 1): S133 (HPRD); S119 (SIGNOR); PMID 11175347, 12235136, 8688081, 9687510, 9829964, 10558990
- KRT17 (keratin 17): S44 (UniProt); PMID 22006917
- CDKN1B (cyclin dependent kinase inhibitor 1B): T198 (neXtProt); T198 (UniProt); PMID 14504289, 12042314
- ESR1 (estrogen receptor 1): S118 (HPRD); S167 (HPRD); S167 (neXtProt); S167 (SIGNOR); PMID 12093745, 9528769, 11139588, 11432835, 11507039, 19925796, 7838153
- CEBPB (CCAAT enhancer binding protein beta): T266 (HPRD); T235 (neXtProt); T235 (UniProt); PMID 10635333, 11684016
- NFKBIA (NFKB inhibitor alpha): S32 (HPRD); S32 (neXtProt); S36 (neXtProt); PMID 10723127, 8601309, 9214631, 9721103, 16822942, 9261139
- BAD (BCL2 associated agonist of cell death): S118 (HPRD); S153 (HPRD); S75 (HPRD); S75 (neXtProt); S99 (neXtProt); S118 (SIGNOR); S153 (SIGNOR); S75 (SIGNOR); PMID 10837486, 10949026, 18669648, 18707149, 20166139, 10880354, 10521512, 12897128, 9381178, 10679322, 10558990, 18246127
- EIF4B (eukaryotic translation initiation factor 4B): S422 (neXtProt); S422 (SIGNOR); S406 (UniProt); S422 (UniProt); PMID 16763566, 15071500, 17081983
- CDC25A (cell division cycle 25A): S293 (SIGNOR); S295 (SIGNOR); PMID 23708659
- FOS (Fos proto-oncogene, AP-1 transcription factor subunit): S362 (HPRD); S362 (SIGNOR); PMID 1545828, 18452278, 20068231, 8248197
- GSK3B (glycogen synthase kinase 3 beta): S9 (neXtProt); S9 (SIGNOR); PMID 8250835, 11584304
- METTL1 (methyltransferase 1, tRNA methylguanosine): S27 (HPRD); S27 (SIGNOR); PMID 15861136
- STK11 (serine/threonine kinase 11): S428 (neXtProt); S428 (SIGNOR); S428 (UniProt); PMID 11297520, 25846811, 18854309
- MTOR (mechanistic target of rapamycin kinase): S2448 (HPRD); T2446 (HPRD); PMID 10910062, 18691976, 19664994, 15905173
- NR4A1 (nuclear receptor subfamily 4 group A member 1): S351 (HPRD); S351 (neXtProt); PMID 11274386, 18669648, 16223362
- DEPTOR (DEP domain containing MTOR interacting protein): S286 (SIGNOR); S287 (SIGNOR); S291 (SIGNOR); PMID 22017877
- H3-3A (H3.3 histone A): S11 (SIGNOR); PMID 10464286, 14625384, 15994958
- ZFP36L2 (ZFP36 like 2 zinc finger CCCH-type): S490 (UniProt); S492 (UniProt); PMID 25106868
- CCT2 (chaperonin containing TCP1 subunit 2): S260 (SIGNOR); PMID 21440620
- CDC25B (cell division cycle 25B): S353 (SIGNOR); T355 (SIGNOR); PMID 23708659
- ETV1 (ETS variant transcription factor 1): S191 (HPRD); S216 (HPRD); S334 (HPRD); S191 (neXtProt); S216 (neXtProt); S334 (neXtProt); S191 (SIGNOR); S216 (SIGNOR); S191 (UniProt); S216 (UniProt); PMID 11551945, 12213813, 12569367, 12917345
- RELA (RELA proto-oncogene, NF-kB subunit): S536 (neXtProt); PMID 15802625
- MXD1 (MAX dimerization protein 1): S145 (SIGNOR); PMID 18451027
- RPS6 (ribosomal protein S6): S235 (neXtProt); S236 (neXtProt); S235 (SIGNOR); S236 (SIGNOR); S240 (SIGNOR); S244 (SIGNOR); S235 (UniProt); S236 (UniProt); PMID 17360704, 21233202
- TSC2 (TSC complex subunit 2): S1798 (HPRD); S1798 (neXtProt); S1798 (SIGNOR); S1798 (UniProt); PMID 15342917, 20068231
- EPHA2 (EPH receptor A2): S897 (UniProt); PMID 19573808
- RPS6KA1 (ribosomal protein S6 kinase A1): S380 (HPRD); T225 (HPRD); T577 (HPRD); S389 (HPRD); T234 (HPRD); T586 (HPRD); S221 (SIGNOR); S380 (UniProt); PMID 10648825, 12618428, 18669648, 18691976, 19651622, 20068231, 9430688, 17192257, 20048145
- ZFP36L1 (ZFP36 like 1 zinc finger CCCH-type): S334 (UniProt); PMID 25106868
- CARHSP1 (calcium regulated heat stable protein 1): S52 (SIGNOR); PMID 15910284
- NR4A3 (nuclear receptor subfamily 4 group A member 3): S376 (HPRD); S387 (HPRD); S376 (SIGNOR); PMID 16223362
- SLC9A1 (solute carrier family 9 member A1): S703 (SIGNOR); PMID 10400637
- GMFB (glia maturation factor beta): T27 (HPRD); PMID 9030586
- TBC1D4 (TBC1 domain family member 4): S341 (RLIMS-P); S751 (RLIMS-P); PMID 17617058
- CDC34 (cell division cycle 34, ubiquitin conjugating enzyme): T162 (RLIMS-P); PMID 27786305
- NFKBIB (NFKB inhibitor beta): S19 (neXtProt); S23 (neXtProt); S19 (UniProt); S23 (UniProt); PMID 16822942, 8657102
- DAPK1 (death associated protein kinase 1): S289 (neXtProt); S289 (UniProt); PMID 16213824
- L1CAM (L1 cell adhesion molecule): S1152 (HPRD); PMID 8663493
- YBX1 (Y-box binding protein 1): S102 (neXtProt); S102 (SIGNOR); PMID 19036157
- EEF2K (eukaryotic elongation factor 2 kinase): S366 (HPRD); S366 (neXtProt); S366 (SIGNOR); S366 (UniProt); PMID 11171059, 11500364, 14709557, 15024086, 20837011
- RANBP3 (RAN binding protein 3): S126 (SIGNOR); PMID 18280241
- VASP (vasodilator stimulated phosphoprotein): T278 (SIGNOR); PMID 21423205
- FLNA (filamin A): S2152 (SIGNOR); PMID 15024089
- PFKFB3 (6-phosphofructo-2-kinase/fructose-2,6-biphosphatase 3): S461 (RLIMS-P); PMID 22115192
- SRF (serum response factor): S103 (HPRD); PMID 10318869, 10753652, 8413226
- RPTOR (regulatory associated protein of MTOR complex 1): S719 (neXtProt); S721 (neXtProt); S722 (neXtProt); S719 (SIGNOR); S721 (SIGNOR); S722 (SIGNOR); S719 (UniProt); S721 (UniProt); S722 (UniProt); PMID 18722121, 18669648, 18439900
- MITF (melanocyte inducing transcription factor): S409 (neXtProt); S409 (SIGNOR); S516 (UniProt); PMID 10673502, 21749389
